# protein disulfide-isomerase A5
KEGG ortholog K09583
Symbol: PDIA5
EC: 5.3.4.1

[Functional classification]
- KEGG Orthology (KO) > Brite Hierarchies > Protein families: genetic information processing > Chaperones and folding catalysts
- KEGG Orthology (KO) > Brite Hierarchies > Protein families: genetic information processing > Membrane trafficking
- Enzymes > 5. Isomerases > 5.3  Intramolecular oxidoreductases > 5.3.4  Transposing S-S bonds > 5.3.4.1  protein disulfide-isomerase
- Chaperones and folding catalysts > Protein folding catalysts > Protein disulfide isomerase
- Membrane trafficking > Endoplasmic reticulum (ER) - Golgi transport > Forward pathways > PDI family proteins

[Genes in model organisms]
- Homo sapiens (human): PDIA5
- Mus musculus (house mouse): Pdia5
- Drosophila melanogaster (fruit fly): CG9302
- Rattus norvegicus (rat): Pdia5
- Danio rerio (zebrafish): pdia5

[Cross-references]
- GO: 0003756

[References]
- Villani GR et al. Unfolded protein response is not activated in the mucopolysaccharidoses but protein disulfide isomerase 5 is deregulated. J Inherit Metab Dis 35:479-93 (2012) doi:10.1007/s10545-011-9403-8
